SPS19 (SGD:S000005146)
Organism: Saccharomyces cerevisiae S288C
Type: Gene Ontology causal activity model

Annotated activities:
- SPS19 has 2,4-dienoyl-CoA reductase (NADPH) activity [direct assay: PMID 9268358]
- SPS19 acts in fatty acid catabolic process [direct assay: PMID 9268358]
- SPS19 acts in ascospore formation [mutant phenotype: PMID 7969036]
Other statements:
- SPS19 (located in peroxisomal matrix) [direct assay: PMID 9268358]